Glycerophospholipid metabolism in Acinetobacter baumannii (strain ATCC 17978 / DSM 105126 / CIP 53.77 / LMG 1025 / NCDC KC755 / 5377)

Class: Membrane lipid metabolism

Member: Glycerol-3-phosphate dehydrogenase [NAD(P)+], gene gpsA (A1S_2257), UniProt A3M6Y6, EC 1.1.1.94
  dihydroxyacetone phosphate + NADH + H(+) => sn-glycerol 3-phosphate + NAD(+) [RHEA:11092]
  dihydroxyacetone phosphate + NADPH + H(+) => sn-glycerol 3-phosphate + NADP(+) [RHEA:11096]
  Location: Cytoplasm
  Evidence for the pathway: by sequence model
